# Plekha4, pleckstrin homology domain containing, family A (phosphoinositide binding specific) member 4 (Mus musculus)

Lipid-related gene in the LIPID MAPS Proteome Database (LMP000806). Gene ID 69217. UniProt D3Z3Y7.

Synonyms: 2410005C22Rik; C88169; Pepp1
Map Location: 7 B4 7
Function: Binds specifically to phosphatidylinositol 3-phosphate (PtdIns3P), but not to other phosphoinositides. {ECO:0000250}.
Similarity: Contains 1 PH domain.
Similarity: Contains 1 PH domain. {ECO:0000255 PROSITE- ProRule:PRU00145}.
Subcellular Location: Cytoplasm {ECO:0000305}. Membrane {ECO:0000305}; Peripheral membrane protein {ECO:0000305}.
GO function: lipid binding (IEA)
GO component: cytoplasm (IEA); membrane (IEA)
Domains: Pleckstrin homology domain; Pleckstrin homology-like domain